EC 7.1.2.1: P-type H+-exporting transporter (BRENDA) (part 3 of 4)

Protein in Vicia faba: studied in [Hayashi 2010, Morgan 2014]; VHA2 (Q9SAW3) [Chen 2013]
Natural substrates and products in Vicia faba: ATP + H2O + H+/in -> ADP + phosphate + H+/out [Hayashi 2010]
Metals and ions in Vicia faba: Mg2+ (required) [Hayashi 2010]; CaSO4 (in plants grown with 5 mM CaSO4 supply, Vmax of plasma membrane ATPase increases) [Morgan 2014]; NaCl (in plants grown with 100 mM NaCl supply, ATPase activity increases with salinity in a non-competitive way for 7 d and 21 d. In plants grown with 10 mM K2SO4 plus 100 mM NaCl supply, activity decreases competitively with Na+, after 21 d of salinity, with different effects on Km and Vmax) [Morgan 2014]
Activators (+) in Vicia faba: the plasma membrane H + -ATPase is activated via phosphorylation of the penultimate threonine in the C-terminus leading to subsequent binding of a 14-3-3 protein [Hayashi 2010]; fusicoccin (increases the interaction between the phosphorylated Vha2 and the 14-3-3 protein, followed by an enhancement of the H+-ATPase activity and citrate exudation under Al stress conditions) [Chen 2013]
Inhibitors (-) in Vicia faba: K-252a (a potent inhibitor of protein kinase) [Hayashi 2010]; Triton X-100 (strong inhibition) [Hayashi 2010]; adenosine 5'-monophosphate (decreases the interaction between the phosphorylated Vha2 and the 14-3-3 protein, followed by a reduction of the H+-ATPase activity and citrate exudation under Al stress conditions) [Chen 2013]; K2SO4 (in plants grown with 10 mM K2SO4 plus 100 mM NaCl supply, activity decreases competitively with Na+, after 21 d of salinity, with different effects on Km and Vmax) [Morgan 2014]
Function in Vicia faba: a protein kinase-phosphatase pair, K-252a-insensitive protein kinase and Mg2+ -dependent type 2C protein phosphatase, co-localizes at least in part with the H+-ATPase in the plasma membrane and regulates the phosphorylation status of the penultimate threonine of the H+-ATPase [Hayashi 2010]; physiological function (the plasma membrane H + -ATPase drives the stomatal opening, which is mediated by blue light receptor phototropins, by activation of via phosphorylation of the penultimate threonine in the C-terminus and subsequent binding of a 14-3-3 protein) [Hayashi 2010]; physiological function (plasma membrane activity largely increases in Ca2+-treated plants. Higher ATPase activity is related with apoplast acidification, cytosol alkalinization and low cytosolic [Na+], and may explain why extra calcium improves shoot and leaf growth) [Morgan 2014]
Localisation in Vicia faba: microsome [Hayashi 2010]; plasma membrane [Hayashi 2010]
Source tissue in Vicia faba: guard cell [Hayashi 2010]; leaf [Morgan 2014]
Post-translational modification in Vicia faba: phosphoprotein (the plasma membrane H+-ATPase is activated via phosphorylation of the penultimate threonine in the C-terminus leading to subsequent binding of a 14-3-3 protein. H+-ATPase is phosphorylated in vitro on the penultimate threonine in the C-terminus in isolated microsomes from guard cell protoplasts of Vicia faba. Phosphorylated H+-ATPase is dephosphorylated in vitro, dephosphorylation is inhibited by EDTA, but not by calyculin A, an inhibitor of type 1 and 2A protein phosphatases. Dephosphorylation requires Mg2+ but not Ca2+) [Hayashi 2010]
Subunits in Vicia faba: x * 95000, SDS-PAGE [Hayashi 2010]
Molecular weight in Vicia faba: 95000 Da (x * 95000, SDS-PAGE) [Hayashi 2010]
Application in Vicia faba: agriculture (isoform Vha2 is clearly up-regulated by Al in roots of Al-resistant but not of Al-sensitive plants, whereas the transcription levels of 14-3-3 protein are elevated in a time-dependent manner in both Al-resistant and Al-sensitive roots. Greater citrate exudation is positively correlated with higher activities of plasma membrane H+-ATPase in roots of Al-resistant compared with Al-sensitive plants. Phosphorylation and interaction of Vha2 with the 14-3-3 protein are enhanced in Al-resistant roots but not in Al-sensitive roots with increasing Al treatment time. Fusicoccin or adenosine 5'-monophosphate increase or decrease the interaction between the phosphorylated Vha2 and the 14-3-3 protein, followed by an enhancement or reduction of the H+-ATPase activity and citrate exudation in both cultivars under Al stress conditions, respectively) [Chen 2013]
Names used in Vicia faba: H+-ATPase [Hayashi 2010]; plasma membrane H+-ATPase [Hayashi 2010]; Vha2 [Chen 2013]

Protein in Schizosaccharomyces pombe: studied in [Rapin-Legroux 1994, Goffeau 1981, Amory 1980, Serrano 1988a, Dufour 1988, Hu 2004]
Reaction and mechanism in Schizosaccharomyces pombe: ATP + H2O + 4 H+[side 1] = ADP + phosphate + 4 H+[side 2] (mechanism involves a covalent phosphoryl-enzyme intermediate) [Amory 1980, Dufour 1988]; ATP + H2O + 4 H+[side 1] = ADP + phosphate + 4 H+[side 2] (mechanism and transport function) [Amory 1980]; ATP + H2O + 4 H+[side 1] = ADP + phosphate + 4 H+[side 2] (the phosphorylated amino acid being an aspartate) [Dufour 1988]
Substrates and products in Schizosaccharomyces pombe: ATP + H2O + H+/in -> ADP + phosphate + H+/out [Rapin-Legroux 1994, Goffeau 1981, Amory 1980, Serrano 1988a]; ATP + H2O + 4 H+[side 1] -> ADP + phosphate + 4 H+[side 2] (ATP in form of MgATP2-) [Amory 1980]; ATP + H2O + H+/in -> ADP + phosphate + H+/out (high substrate specificity for ATP) [Dufour 1988]
Metals and ions in Schizosaccharomyces pombe: Mg2+ (required) [Goffeau 1981, Dufour 1988]; Mg2+ (Mg2+ may bring about an increase in the affinity of the enzyme for MgATP2-) [Goffeau 1981]
Activators (+) in Schizosaccharomyces pombe: Phospholipid (requires added phospholid for maximal activity) [Goffeau 1981]
Inhibitors (-) in Schizosaccharomyces pombe: fluoroaluminates (Mg2+ is an essential cofactor for inhibition, biphasic inhibitory process at pH 7.5 with a preference for AlF4- species) [Rapin-Legroux 1994]; Dicyclohexylcarbodiimide [Goffeau 1981, Serrano 1988a, Dufour 1988]; Dio-9 [Goffeau 1981, Dufour 1988]; miconazole [Goffeau 1981, Dufour 1988]; NaF [Goffeau 1981]; p-hydroxymercuribenzoate [Goffeau 1981, Dufour 1988]; vanadate [Goffeau 1981, Dufour 1988]; 2,3-Butanedione [Serrano 1988a]; diethylstilbestrol [Dufour 1988]
KM in Schizosaccharomyces pombe: 1-1.8 mM for ATP [Goffeau 1981]; 0.6 mM for ATP [Amory 1980]
Localisation in Schizosaccharomyces pombe: plasma membrane [Rapin-Legroux 1994, Amory 1980, Serrano 1988a, Dufour 1988]; plasma membrane (characteristics of phospholipid fatty acid composition of plasma membrane leading to the enhanced ethanol tolerance of the strain, arew also efficiacious to increase the percentage of activation of plasma membrane ATPase per unit of ethanol) [Hu 2004]
pH optimum in Schizosaccharomyces pombe: 5.7-6 [Dufour 1988]
Names used in Schizosaccharomyces pombe: plasma membrane ATPase [Hu 2004]

Protein in Candida albicans: a fluconazole-resistant strain, gene PMA1 [Billack 2009]; studied in [Orie 2017]
Natural substrates and products in Candida albicans: ATP + H2O + H+[side 1] -> ADP + phosphate + H+[side 2] [Orie 2017]
Inhibitors (-) in Candida albicans: 2-phenyl-1,2-benzisoselenazol-3(2H)-one (i.e. ebselen, a synthetic selenium-containing compound with antimicrobial activity. It acts fungicidally against Candida albicans at 0.030 mM, effect of ebselen on the growth of the strain, overview) [Billack 2009]; ebselen is at least 10fold more potent as antifungal compound compared the azoles fluconazole, itraconazole, and ketoconatzole, and as amphotericin B [Billack 2009]; 2-methylbenzisoselenazol-3(2H)-one [Orie 2017]; 2-n-propylbenzisoselenazol-3(2H)-one [Orie 2017]; 2-phenyl-7-azabenzisoselenazol-3(2H)-one [Orie 2017]; 2-phenylbenzisothiazol-3(2H)-one [Orie 2017]; benzisoselenazol-3(2H)-one [Orie 2017]; ebselen (i.e. 2-phenylbenzisoselenazol-3(2H)-one) [Orie 2017]; fluconazole [Orie 2017]; sodium orthovanadate [Orie 2017]
IC50 in Candida albicans: 0.006 mM for 2-phenyl-1,2-benzisoselenazol-3(2H)-one (pH not specified in the publication, 30°C) [Billack 2009]; 0.01686 mM for 2-phenyl-7-azabenzisoselenazol-3(2H)-one (pH and temperature not specified in the publication) [Orie 2017]; 0.01814 mM for ebselen (pH and temperature not specified in the publication) [Orie 2017]; 0.01969 mM for 2-phenylbenzisothiazol-3(2H)-one (pH and temperature not specified in the publication) [Orie 2017]; 0.03345 mM for 2-n-propylbenzisoselenazol-3(2H)-one (pH and temperature not specified in the publication) [Orie 2017]; 0.06615 mM for 2-methylbenzisoselenazol-3(2H)-one (pH and temperature not specified in the publication) [Orie 2017]; 0.1 mM for fluconazole (IC50 above 0.1 mM, pH and temperature not specified in the publication) [Orie 2017]; 0.1 mM for benzisoselenazol-3(2H)-one (IC50 above 0.1 mM, pH and temperature not specified in the publication) [Orie 2017]
Localisation in Candida albicans: plasma membrane [Billack 2009]
Temperature optimum in Candida albicans: 30 °C (assay at) [Billack 2009]
Names used in Candida albicans: plasma membrane H+-ATPase [Billack 2009, Orie 2017]; Pma1p [Billack 2009, Orie 2017]

Protein in Cucumis sativus: studied in [Santi 2005, Kabala 2008, Janicka-Russak 2012]; HA3 (A8JP99) [Janicka-Russak 2008]; HA3 (A8JP99), HA2 (B3VDR8) [Mlodzinska 2014]
Inhibitors (-) in Cucumis sativus: Cd2+ (complete loss of ATP hydrolysis and proton transport. Exposure does not enhance the lipid peroxidation in plasma membrane, but causes an increase in the saturation of plasma membrane fatty acids and a decrease of the fatty acid chain length) [Kabala 2008]; Cu2+ (complete loss of ATP hydrolysis and proton transport. Exposure does not enhance the lipid peroxidation in plasma membrane, but causes an increase in the saturation of plasma membrane fatty acids and a decrease of the fatty acid chain length) [Kabala 2008]; not inhibitory: Ni2+ [Kabala 2008]
Expression in Cucumis sativus: down-regulated (expression is decreased in the presence of 80 microM Fe) [Mlodzinska 2014]; up-regulated (expression is up to 2fold up-regulated under Fe deficiency in cucumber roots) [Mlodzinska 2014]; up-regulated (transcript levels of plasma membrane H+-ATPase are elevated in cucumber roots after 24-h treatment of plants with abscisic acid or H2O2. Heat shock elevates the endogenous level of abscisic acid both in plants treated for 2 h with heat shock and in post-stress plants) [Janicka-Russak 2012]
Localisation in Cucumis sativus: plasma membrane [Santi 2005, Janicka-Russak 2012]; microsome [Janicka-Russak 2008]
Source tissue in Cucumis sativus: leaf (two plasma membrane H+-ATPase genes are differentially expressed in iron-deficient cucumber plants. CsHA2 transcript is detected both in roots and leaves and is unaffected by Fe) [Santi 2005]; root (two plasma membrane H+-ATPase genes are differentially expressed in iron-deficient cucumber plants. Enhanced accumulation of CsHA1 gene transcripts in Fe-deficient roots. Supply of iron to deficient plants causes a decrease in the transcript level of CsHA1. CsHA2 transcript is detected both in roots and leaves and is unaffected by Fe) [Santi 2005]; root (root cell) [Kabala 2008]; root [Janicka-Russak 2008, Mlodzinska 2014, Janicka-Russak 2012]; cotyledon [Mlodzinska 2014]; root (expression is limited to roots of immature plants) [Mlodzinska 2014]
Post-translational modification in Cucumis sativus: phosphoprotein (phosphothreonine, lower activity after dephosphorylation) [Janicka-Russak 2008]; phosphoprotein (heat treatment of cucumber plants for 2 h at 48°C results in increased phosphorylation of plasma membrane H+-ATPase, leading to activation of the enzyme) [Janicka-Russak 2012]
Names used in Cucumis sativus: PM H+-ATPase [Santi 2005]; plasma membrane H+-ATPase [Janicka-Russak 2008]; HA2 [Mlodzinska 2014]; HA3 [Mlodzinska 2014]

Protein in Lupinus albus: LHA2 (Q4VCL8), LHA3 (Q4VCL9), LHA1 (Q4VCM0) (LHA2 (Q4VCL8): cv. Amiga; LHA3 (Q4VCL9): cv. Amiga; LHA1 (Q4VCM0): cv. Amiga) [Tomasi 2009]; studied in [Yu 2016]
Natural substrates and products in Lupinus albus: ATP + H2O + H+[side 1] -> ADP + phosphate + H+[side 2] [Yu 2016]
Substrates and products in Lupinus albus: ATP + H2O + H+/in -> ADP + phosphate + H+/out [Tomasi 2009]
Activators (+) in Lupinus albus: 14-3-3-protein [Tomasi 2009]; fusicoccin [Tomasi 2009]
Inhibitors (-) in Lupinus albus: vanadate [Tomasi 2009, Yu 2016]; Al3+ (the proton transport activity of the enzyme is inhibited by 50% in the presence of 100 mM Al3+ at pH 6.5 and 10% at pH 7.5) [Yu 2016]
IC50 in Lupinus albus: 100 mM for Al3+ (at pH 6.5, temperature not specified in the publication) [Yu 2016]
Function in Lupinus albus: physiological function (the enzyme plays important roles in organic acids exudation in plant response to aluminium toxicity and phosphorus deficiency stresses) [Yu 2016]
Expression in Lupinus albus: up-regulated (the enzyme expression is up-regulated by aluminium stress and phosphorus deficiency) [Yu 2016]
Localisation in Lupinus albus: plasma membrane [Yu 2016]
Source tissue in Lupinus albus: root (cluster root) [Tomasi 2009]; root [Yu 2016]
Post-translational modification in Lupinus albus: phosphoprotein [Yu 2016]
pH optimum in Lupinus albus: 6.5 (at beginning of the light period) [Tomasi 2009]; 6.8 (3 hours after light start) [Tomasi 2009]; 7 (5 hours after light start) [Tomasi 2009]
Names used in Lupinus albus: plasma membrane H+-ATPase LHA1 [Tomasi 2009]; plasma membrane H+-ATPase LHA2 [Tomasi 2009]; plasma membrane H+-ATPase LHA3 [Tomasi 2009]; plasma membrane H+-ATPase [Yu 2016]; PM H+-ATPase [Yu 2016]

Protein in Hevea brasiliensis: A0A0F7CUS3, A0A0F7GHB2, A0A0F7GIA1, A0A0F7GIL6 [Zhu 2015]
Expression in Hevea brasiliensis: down-regulated (expression is repressed by ethylene treatment) [Zhu 2015]; up-regulated (expression is induced by ethylene treatment) [Zhu 2015]
Localisation in Hevea brasiliensis: plasma membrane [Zhu 2015]
Source tissue in Hevea brasiliensis: bark (and flower, high abundance of transcripts) [Zhu 2015]; flower (and bark, high abundance of transcripts) [Zhu 2015]; latex (high abundance of transcripts) [Zhu 2015]
Subunits in Hevea brasiliensis: x * 104000, calculated [Zhu 2015]; x * 104800, calculated [Zhu 2015]; x * 105800, calculated [Zhu 2015]; x * 106100, calculated [Zhu 2015]
Molecular weight in Hevea brasiliensis: 104000 Da (x * 104000, calculated) [Zhu 2015]; 105800 Da (x * 105800, calculated) [Zhu 2015]; 106100 Da (x * 106100, calculated) [Zhu 2015]
pI in Hevea brasiliensis: 6 (calculated) [Zhu 2015]; 6.7 (calculated) [Zhu 2015]; 6.9 (calculated) [Zhu 2015]; 8.2 (calculated) [Zhu 2015]
Names used in Hevea brasiliensis: HA1 [Zhu 2015]; HA2 [Zhu 2015]; HA3 [Zhu 2015]; HA4 [Zhu 2015]

Protein in Petunia x hybrida: PH5 (Q1A4H1) [Verweij 2008]; studied in [Li 2016]
Natural substrates and products in Petunia x hybrida: ATP + H2O + H+[side 1] -> ADP + phosphate + H+[side 2] [Li 2016]
Function in Petunia x hybrida: physiological function (the vacuolar proton pump consists of two interacting P-ATPases, PH1 and PH5, that hyper-acidify the vacuoles of petal cells. The combination of isoforms PH1 and PH5 is required for the reddish color of the petals necessary for the attraction of pollinators. Isoform PH5, but not PH1, is required for the accumulation of tannins in the seeds) [Li 2016]
Localisation in Petunia x hybrida: plasma membrane [Li 2016]; tonoplast [Li 2016]
Source tissue in Petunia x hybrida: petal [Verweij 2008, Li 2016]; leaf [Li 2016]
Subunits in Petunia x hybrida: x * 105000, SDS-PAGE [Verweij 2008]
Molecular weight in Petunia x hybrida: 105000 Da (x * 105000, SDS-PAGE) [Verweij 2008]
Names used in Petunia x hybrida: P-ATPase proton pump [Verweij 2008]; P3A H+-ATPase [Verweij 2008]; AHA2 [Li 2016]; H+ ATPase 2 [Li 2016]; PH5 [Li 2016]; tonoplast P-ATPase transporter [Li 2016]; vacuolar proton pump [Li 2016]

Protein in Avena sativa: studied in [Serrano 1988b]
Substrates and products in Avena sativa: ATP + H2O + H+/in -> ADP + phosphate + H+/out (high substrate specificity for ATP) [Serrano 1988b]
Metals and ions in Avena sativa: Co2+ (can substitute for the physiological cofactor Mg2+) [Serrano 1988b]; K+ (small activation) [Serrano 1988b]; Mg2+ (required) [Serrano 1988b]; Mn2+ (can substitute for the physiological cofactor Mg2+) [Serrano 1988b]; Rb+ (small activation) [Serrano 1988b]
Activators (+) in Avena sativa: NH4+ (small activation) [Serrano 1988b]; Phospholipid (activated by exogenous phospholipids) [Serrano 1988b]
Inhibitors (-) in Avena sativa: Cu2+ [Serrano 1988b]; Dicyclohexylcarbodiimide [Serrano 1988b]; distilbestrol [Serrano 1988b]; vanadate [Serrano 1988b]
KM in Avena sativa: 0.3 mM for ATP [Serrano 1988b]
Source tissue in Avena sativa: root [Serrano 1988b]
pH optimum in Avena sativa: 6.5 [Serrano 1988b]

Protein in Suaeda salsa: studied in [Yang 2010a]
Substrates and products in Suaeda salsa: ATP + H2O + H+/in -> ADP + phosphate + H+/out [Yang 2010a]
Activators (+) in Suaeda salsa: NaCl (treatment with 200 mM NaCl increases shoot V-ATPase hydrolysis activity by 1.65fold while 1.39fold in roots) [Yang 2010a]
Localisation in Suaeda salsa: vacuole [Yang 2010a]
Source tissue in Suaeda salsa: root [Yang 2010a]; shoot [Yang 2010a]
Subunits in Suaeda salsa: x * 66000 + x * 55000 + x * 36000 + x * 18000 + ?, SDS-PAGE. Plant V-ATPase is composed of two subcomplexes: the peripheral V1 complex consisting of eight subunits (VHA-A, -B, -C, -D, -E, -F, -G and -H) responsible for ATP hydrolysis, and the membrane-integral V0 complex consisting of five subunits (VHA-a, -c, -c, -d and -e) responsible for proton translocation [Yang 2010a]
Molecular weight in Suaeda salsa: 18000 Da (x * 66000 + x * 55000 + x * 36000 + x * 18000 + ?, SDS-PAGE. Plant V-ATPase is composed of two subcomplexes: the peripheral V1 complex consisting of eight subunits (VHA-A, -B, -C, -D, -E, -F, -G and -H) responsible for ATP hydrolysis, and the membrane-integral V0 complex consisting of five subunits (VHA-a, -c, -c, -d and -e) responsible for proton translocation) [Yang 2010a]; 36000 Da (x * 66000 + x * 55000 + x * 36000 + x * 18000 + ?, SDS-PAGE. Plant V-ATPase is composed of two subcomplexes: the peripheral V1 complex consisting of eight subunits (VHA-A, -B, -C, -D, -E, -F, -G and -H) responsible for ATP hydrolysis, and the membrane-integral V0 complex consisting of five subunits (VHA-a, -c, -c, -d and -e) responsible for proton translocation) [Yang 2010a]; 55000 Da (x * 66000 + x * 55000 + x * 36000 + x * 18000 + ?, SDS-PAGE. Plant V-ATPase is composed of two subcomplexes: the peripheral V1 complex consisting of eight subunits (VHA-A, -B, -C, -D, -E, -F, -G and -H) responsible for ATP hydrolysis, and the membrane-integral V0 complex consisting of five subunits (VHA-a, -c, -c, -d and -e) responsible for proton translocation) [Yang 2010a]; 66000 Da (x * 66000 + x * 55000 + x * 36000 + x * 18000 + ?, SDS-PAGE. Plant V-ATPase is composed of two subcomplexes: the peripheral V1 complex consisting of eight subunits (VHA-A, -B, -C, -D, -E, -F, -G and -H) responsible for ATP hydrolysis, and the membrane-integral V0 complex consisting of five subunits (VHA-a, -c, -c, -d and -e) responsible for proton translocation) [Yang 2010a]
Names used in Suaeda salsa: EC 3.6.1.35 (formerly) [Yang 2010a]; V-ATPase [Yang 2010a]; vacuolar H+-ATPase [Yang 2010a]

Protein in Trypanosoma brucei: Q6WZI6, Q7Z1X2, Q86DE0 [Luo 2006]
Variants in Trypanosoma brucei: enzyme depletion by RNAi causes growth inhibition, which is more accentuated in procyclic forms. Knock-down of TbHA1 results in cells with lower steady-state intracellular pH value and a slower rate of intracellular pH value recovery from acidification. Enzyme is functional in Saccharomyces cerevisiae [Luo 2006]
Subunits in Trypanosoma brucei: x * 100200, calculated [Luo 2006]; x * 100600, calculated [Luo 2006]; x * 99500, calculated [Luo 2006]
Molecular weight in Trypanosoma brucei: 99500 Da (x * 99500, calculated) [Luo 2006]; 100200 Da (x * 100200, calculated) [Luo 2006]; 100600 Da (x * 100600, calculated) [Luo 2006]
pI in Trypanosoma brucei: 5.9 (calculated) [Luo 2006]; 7.3 (calculated) [Luo 2006]
Names used in Trypanosoma brucei: TbHA1 [Luo 2006]; TbHA2 [Luo 2006]; TbHA3 [Luo 2006]

Protein in Pneumocystis carinii: studied in [Grigore 2006]
Substrates and products in Pneumocystis carinii: ATP + H2O + H+/in -> ADP + phosphate + H+/out [Grigore 2006]
Inhibitors (-) in Pneumocystis carinii: lansoprazole [Grigore 2006]; not inhibitory: SCH28080 [Grigore 2006]; Omeprazole [Grigore 2006]
KM in Pneumocystis carinii: 0.434 mM for ATP (wild-type, pH 6.5) [Grigore 2006]; 0.636 mM for ATP (wild-type lacking C-terminal 40 amino acids, pH 6.5) [Grigore 2006]
Variants in Pneumocystis carinii: enzyme contains an inhibitory C-terminal domain, removal of the final 40 amino acids significantly Vmax value and growth of cells at pH 6.5. Enzyme is functional in Saccharomyces cerevisiae [Grigore 2006]
pH optimum in Pneumocystis carinii: 5.5 [Grigore 2006]
pH range in Pneumocystis carinii: 3.5-7.5 [Grigore 2006]
Cloning in Pneumocystis carinii: expression in Saccharomyces cerevisiae [Grigore 2006]
Names used in Pneumocystis carinii: P-type H+-ATPase [Grigore 2006]; PCA1 [Grigore 2006]

Protein in Rosa hybrid cultivar: studied in [Li 2016]
Natural substrates and products in Rosa hybrid cultivar: ATP + H2O + H+[side 1] -> ADP + phosphate + H+[side 2] [Li 2016]
Function in Rosa hybrid cultivar: physiological function (the vacuolar proton pump consists of two interacting P-ATPases, PH1 and PH5, that hyper-acidify the vacuoles of petal cells. The combination of isoforms PH1 and PH5 is required for the reddish color of the petals necessary for the attraction of pollinators. Isoform PH5, but not PH1, is required for the accumulation of tannins in the seeds) [Li 2016]
Expression in Rosa hybrid cultivar: up-regulated (in developing rose petals, isoform PH5 and RhPH1 mRNAs are expressed, simultaneously with the accumulation of pigments, and their expression decreases later in development) [Li 2016]
Localisation in Rosa hybrid cultivar: plasma membrane [Li 2016]; tonoplast [Li 2016]
Source tissue in Rosa hybrid cultivar: leaf [Li 2016]; petal [Li 2016]
Names used in Rosa hybrid cultivar: AHA2 [Li 2016]; H+ ATPase 2 [Li 2016]; PH5 [Li 2016]; tonoplast P-ATPase transporter [Li 2016]; vacuolar proton pump [Li 2016]

Protein in Oryza sativa: ssp. japonica cv. Hitomebore [BRENDA reference 699272]; studied in [Duby 2009b, Li 2015]
Metals and ions in Oryza sativa: Iron (the process of H+secretion, driven by PM-H+-ATPase, is enhanced in iron-deficient rice roots) [Li 2015]
Expression in Oryza sativa: up-regulated (root-localized isoforms PMA1, PMA2 and PMA3 transcripts are upregulated under conditions of iron deficiency) [Li 2015]
Localisation in Oryza sativa: secretory vesicle (in transgenic rice protoplasts expressing Sec24, isoform PMA2 is packaged into SEC24 vesicles after export from the ER. SEC24 vesicles, along with plasma membrane H+-ATPases stimulate roots formation under iron deficiency by enhancing rhizosphere acidification) [Li 2015]
Source tissue in Oryza sativa: root [BRENDA reference 699272, Li 2015]; shoot [BRENDA reference 699272]
Post-translational modification in Oryza sativa: phosphoprotein (activation) [Duby 2009b]
Application in Oryza sativa: agriculture (SEC24 vesicles, along with plasma membrane H+-ATPases stimulate roots formation under iron deficiency by enhancing rhizosphere acidification) [Li 2015]
Names used in Oryza sativa: plasma membrane ATPase [BRENDA reference 699272]; P-type ATPase [Duby 2009b]; PMA2 [Li 2015]

Protein in Mus musculus: studied in [Sakai 2010]
Natural substrates and products in Mus musculus: ATP + H2O + H+/in -> ADP + phosphate + H+/out [Sakai 2010]
Substrates and products in Mus musculus: ATP + H2O + H+/in -> ADP + phosphate + H+/out [Sakai 2010]
Metals and ions in Mus musculus: Mg2+ required [Sakai 2010]
Inhibitors (-) in Mus musculus: bafilomycin A1 [Sakai 2010]; Ca2+ extracellular, inhibits the enzym ein osteoclast membranes, Ca2+ behaves as a negative feedback signal for osteoclast function [Sakai 2010]
Function in Mus musculus: Ca2+ facilitates a dynamin- and V-ATPase-dependent endocytosis in association with with an inhibition of the plasma membrane V-ATPase, overview [Sakai 2010]; physiological function the protons secreted by the enzyme in osteoclast membrane into the closed extracellular compartment are essential for demineralization of calcified bone [Sakai 2010]
Localisation in Mus musculus: plasma membrane high enzyme content in the ruffled membrane facing the the bone surface [Sakai 2010]
Source tissue in Mus musculus: osteoclast [Sakai 2010]
Names used in Mus musculus: plasma membrane V-ATPase [Sakai 2010]; plasma membrane vacuolar H+-ATPase [Sakai 2010]

Protein in Solanum lycopersicum: LHA1 (P22180), Q96578, LHA2 (Q9SPD5) (LHA1 (P22180): isoform LHA1; variant Hezuo903; Q96578: isoform LHA4; variant Hezuo903; LHA2 (Q9SPD5): isoform LHA2; variant Hezuo903) [Yang 2011]
Substrates and products in Solanum lycopersicum: ATP + H2O + H+/in -> ADP + phosphate + H+/out [Yang 2011]
Inhibitors (-) in Solanum lycopersicum: phenylglyoxal does not inhibit enzyme activity; phenylglyoxal does not inhibit enzyme activity; phenylglyoxal does not inhibit enzyme activity [Yang 2011]; vanadate (significant inhibition at 0.1 mM; significant inhibition at 0.1 mM; significant inhibition at 0.1 mM) [Yang 2011]
Expression in Solanum lycopersicum: up-regulated (exposure of tomato roots to 0.01 mM aluminium (Al), for 1 h increases the mRNA accumulation of isoform LHA1. The activity of the enzyme reaches a maximum in the roots exposed to 0.01 mM Al, and higher Al concentrations results in a decline of the activity, although it is still stimulated by 0.05 mM Al when compared with the control roots. The regulation of plasma membrane H+-ATPase in response to Al is subjected to transcriptional and posttranscriptional control. Exposure of tomato roots to 0.01 mM LaCl3 for 1 h also causes a significant increase in enzymatic activity) [Yang 2011]; up-regulated (exposure of tomato roots to 0.01 mM aluminium (Al), for 1 h increases the mRNA accumulation of isoform LHA2. The activity of the enzyme reaches a maximum in the roots exposed to 0.01 mM Al, and higher Al concentrations results in a decline of the activity, although it is still stimulated by 0.05 mM Al when compared with the control roots. The regulation of plasma membrane H+-ATPase in response to Al is subjected to transcriptional and posttranscriptional control. Exposure of tomato roots to 0.01 mM LaCl3 for 1 h also causes a significant increase in enzymatic activity) [Yang 2011]; up-regulated (exposure of tomato roots to 0.01 mM aluminium (Al), for 1 h increases the mRNA accumulation of isoform LHA4. The activity of the enzyme reaches a maximum in the roots exposed to 0.01 mM Al, and higher Al concentrations results in a decline of the activity, although it is still stimulated by 0.05 mM Al when compared with the control roots. The regulation of plasma membrane H+-ATPase in response to Al is subjected to transcriptional and posttranscriptional control. Exposure of tomato roots to 0.01 mM LaCl3 for 1 h also causes a significant increase in enzymatic activity) [Yang 2011]
Localisation in Solanum lycopersicum: plasma membrane [Yang 2011]
Source tissue in Solanum lycopersicum: root [Yang 2011]
Cloning in Solanum lycopersicum: expressed in Escherichia coli BL21(DE3) cells [Yang 2011]
Names used in Solanum lycopersicum: plasma membrane H+-ATPase [Yang 2011]; PM H+-ATPase [Yang 2011]

References:
[Rapin-Legroux 1994] Rapin-Legroux, C.; Troulier, A.; Dufour, J.P.; Dupont, Y. Inhibition of yeast plasma membrane H+-ATPase by fluoroaluminates (1994), Biochim. Biophys. Acta, 1184, 127-133.
[Goffeau 1981] Goffeau, A.; Slayman, C.W. The proton-translocating ATPase of the fungal plasma membrane (1981), Biochim. Biophys. Acta, 639, 197-223.
[Amory 1980] Amory, A.; Foury, F.; Goffeau, A. The purified plasma membrane ATPase of the yeast Schizosaccharomyces pombe forms a phosphorylated intermediate (1980), J. Biol. Chem., 255, 9353-9357.
[Serrano 1988a] Serrano, R. Structure and function of proton translocating ATPase in plasma membranes of plants and fungi (1988), Biochim. Biophys. Acta, 947, 1-28.
[Dufour 1988] Dufour, J.P.; Amory, A.; Goffeau, A. Plasma membrane ATPase from the yeast Schizosaccharomyces pombe (1988), Methods Enzymol., 157, 513-528.
[Serrano 1988b] Serrano, R. H+-ATPase from plasma membranes of Saccharomyces cerevisiae and Avena sativa roots: purification and reconstitution (1988), Methods Enzymol., 157, 533-544.
[Santi 2005] Santi, S.; Csco, S.; Varanini, Z.; Pinton, R. Two plasma membrane H+-ATPase genes are differentially expressed in iron-deficient cucumber plants (2005), Plant Physiol. Biochem., 43, 287-292.
[Hu 2004] Hu, C.K.; Bai, F.W.; An, L.J. Influence of phospholipid fatty acid composition of plasma membrane on sensitivity of plasma membrane AtPase of a self-flocculating yeast to in vivo ethanol activation and its relationship to ethanol tolerance (2004), Sheng Wu Gong Cheng Xue Bao, 20, 784-789.
[Luo 2006] Luo, S.; Fang, J.; Docampo, R. Molecular characterization of Trypanosoma brucei P-type H+-ATPases (2006), J. Biol. Chem., 281, 21963-21973.
[Grigore 2006] Grigore, D.; Meade, J.C. Functional complementation of the yeast P-type H-ATPase, PMA1, by the Pneumocystis carinii P-type H-ATPase, PCA1 (2006), J. Eukaryot. Microbiol., 53, 157-164.
[Kabala 2008] Kabala, K.; Janicka-Russak, M.; Burzynski, M.; Klobus, G. Comparison of heavy metal effect on the proton pumps of plasma membrane and tonoplast in cucumber root cells (2008), J. Plant Physiol., 165, 278-288.
[Janicka-Russak 2008] Janicka-Russak, M.; Kabala, K.; Burzynski, M.; Klobus, G. Response of plasma membrane H+-ATPase to heavy metal stress in Cucumis sativus roots (2008), J. Exp. Bot., 59, 3721-3728.
[BRENDA reference 699272] BRENDA reference 699272 
[Verweij 2008] Verweij, W.; Spelt, C.; Di Sansebastiano, G.P.; Vermeer, J.; Reale, L.; Ferranti, F.; Koes, R.; Quattrocchio, F. An H+ P-ATPase on the tonoplast determines vacuolar pH and flower colour (2008), Nat. Cell Biol., 10, 1456-1462.
[Duby 2009b] Duby, G.; Boutry, M. The plant plasma membrane proton pump ATPase: a highly regulated P-type ATPase with multiple physiological roles (2009), Pflugers Arch., 457, 645-655.
[Tomasi 2009] Tomasi, N.; Kretzschmar, T.; Espen, L.; Weisskopf, L.; Fuglsang, A.T.; Palmgren, M.G.; Neumann, G.; Varanini, Z.; Pinton, R.; Martinoia, E.; Cesco, S. Plasma membrane H-ATPase-dependent citrate exudation from cluster roots of phosphate-deficient white lupin (2009), Plant Cell Environ., 32, 465-475.
[Sakai 2010] Sakai, H.; Moriura, Y.; Notomi, T.; Kawawaki, J.; Ohnishi, K.; Kuno, M. Phospholipase C-dependent Ca2+-sensing pathways leading to endocytosis and inhibition of the plasma membrane vacuolar H+-ATPase in osteoclasts (2010), Am. J. Physiol. Cell Physiol., 299, C570-C578.
[Billack 2009] Billack, B.; Santoro, M.; Lau-Cam, C. Growth inhibitory action of ebselen on fluconazole-resistant Candida albicans: role of the plasma membrane H+-ATPase (2009), Microb. Drug Resist., 15, 77-83.
[Hayashi 2010] Hayashi, Y.; Nakamura, S.; Takemiya, A.; Takahashi, Y.; Shimazaki, K.; Kinoshita, T. Biochemical characterization of in vitro phosphorylation and dephosphorylation of the plasma membrane H+-ATPase (2010), Plant Cell Physiol., 51, 1186-1196.
[Yang 2010a] Yang, M.F.; Song, J.; Wang, B.S. Organ-specific responses of vacuolar H+-ATPase in the shoots and roots of C halophyte Suaeda salsa to NaCl (2010), J. Integr. Plant Biol., 52, 308-314.
[Yang 2011] Yang, J.L.; Zhu, X.F.; Peng, Y.X.; Zheng, C.; Ming, F.; Zheng, S.J. Aluminum regulates oxalate secretion and plasma membrane H+-ATPase activity independently in tomato roots (2011), Planta, 234, 281-291.
[Mlodzinska 2014] Mlodzinska, E. Alteration of plasma membrane H+-ATPase in cucumber roots under different iron nutrition (2014), Acta Physiol. Plant., 36, 2125-2133.
[Janicka-Russak 2012] Janicka-Russak, M.; Kabala, K. Abscisic acid and hydrogen peroxide induce modification of plasma membrane H+-ATPase from Cucumis sativus L. roots under heat shock (2012), J. Plant Physiol., 169, 1607-1614.
[Chen 2013] Chen, Q.; Guo, C.; Wang, P.; Chen, X.; Wu, K.; Li, K.; Yu, Y.; Chen, L. Up-regulation and interaction of the plasma membrane H+-ATPase and the 14-3-3 protein are involved in the regulation of citrate exudation from the broad bean (Vicia faba L.) under Al stress (2013), Plant Physiol. Biochem., 70, 504-511.
[Morgan 2014] Morgan, S.; Maity, P.; Geilfus, C.; Lindberg, S.; Mühling, K. Leaf ion homeostasis and plasma membrane H+-ATPase activity in Vicia faba change after extra calcium and potassium supply under salinity (2014), Plant Physiol. Biochem., 82, 244-253.
[Li 2015] Li, S.; Pan, X.; Berry, J.; Wang, Y.; Nare, N.; Ma, S.; Tan, S.; Xiao, W.; Zhao, W.; Sheng, X.; Yin, L. OsSEC24, a functional SEC24-like protein in rice, improves tolerance to iron deficiency and high pH by enhancing H+ secretion mediated by PM-H+-ATPase (2015), Plant Sci., 233, 61-71.
[Zhu 2015] Zhu, J.; Xu, J.; Chang, W.; Zhang, Z. Isolation and expression analysis of four members of the plasma membrane H+-ATPase gene family in Hevea brasiliensis (2015), Trees, 29, 1355-1363.
[Orie 2017] Orie, N.N.; Warren, A.R.; Basaric, J.; Lau-Cam, C.; Pi?tka-Ottlik, M.; M?ochowski, J.; Billack, B. In vitro assessment of the growth and plasma membrane H+-ATPase inhibitory activity of ebselen and structurally related selenium- and sulfur-containing compounds in Candida albicans (2017), J. Biochem. Mol. Toxicol., 31, e21892 .
[Li 2016] Li, Y.; Provenzano, S.; Bliek, M.; Spelt, C.; Appelhagen, I.; Machado de Faria, L.; Verweij, W.; Schubert, A.; Sagasser, M.; Seidel, T.; Weisshaar, B.; Koes, R.; Quattrocchio, F. Evolution of tonoplast P-ATPase transporters involved in vacuolar acidification (2016), New Phytol., 211, 1092-1107 .
[Yu 2016] Yu, W.; Kan, Q.; Zhang, J.; Zeng, B.; Chen, Q. Role of the plasma membrane H+-ATPase in the regulation of organic acid exudation under aluminum toxicity and phosphorus deficiency (2016), Plant Signal. Behav., 11, e1106660 .